Caffeine metabolism (pathway)

ModelSEED model template for microbial. Each reaction is followed by the functional roles that bring it into a model.

S-Adenosyl-L-methionine + Xanthosine <=> S-Adenosyl-homocysteine + 7-Methylxanthosine (rxn07707; conditional)
H2O + 7-Methylxanthosine <=> H+ + D-Ribose + 7-Methylxanthine (rxn07708; conditional)
S-Adenosyl-L-methionine + 7-Methylxanthine <=> S-Adenosyl-homocysteine + H+ + Theobromine (rxn07709; conditional)
S-Adenosyl-L-methionine + Theobromine <=> S-Adenosyl-homocysteine + H+ + Caffeine (rxn07710; conditional)
NADPH + O2 + H+ + Caffeine <=> H2O + NADP + Formaldehyde + Paraxanthine (rxn07729; conditional)
  requires: unspecific monooxygenase (EC 1.14.14.1)
S-Adenosyl-L-methionine + Paraxanthine <=> S-Adenosyl-homocysteine + H+ + Caffeine (rxn07711; conditional)
NADH + O2 + H+ + Caffeine <=> H2O + NAD + Formaldehyde + Paraxanthine (rxn07744; conditional)
NADH + O2 + H+ + Paraxanthine <=> H2O + NAD + Formaldehyde + 7-Methylxanthine (rxn07747; conditional)
S-Adenosyl-L-methionine + 7-Methylxanthine <=> S-Adenosyl-homocysteine + H+ + Paraxanthine (rxn07712; gapfilling)
NADPH + O2 + H+ + Paraxanthine <=> H2O + NADP + Formaldehyde + 7-Methylxanthine (rxn07748; conditional)
NADH + O2 + H+ + 7-Methylxanthine <=> H2O + NAD + Formaldehyde + XAN (rxn07755; conditional)
H2O + O2 + 1-Methylxanthine <=> H2O2 + 1-Methyluric acid (rxn07732; conditional)
NADH + O2 + H+ + Caffeine <=> H2O + NAD + Formaldehyde + Theobromine (rxn07745; conditional)
NADH + O2 + H+ + Theobromine <=> H2O + NAD + Formaldehyde + 7-Methylxanthine (rxn07751; conditional)
NADPH + O2 + H+ + 7-Methylxanthine <=> H2O + NADP + Formaldehyde + XAN (rxn07756; conditional)
NADPH + O2 + H+ + Caffeine <=> H2O + NADP + Formaldehyde + Theobromine (rxn07746; conditional)
NADPH + O2 + H+ + Theobromine <=> H2O + NADP + Formaldehyde + 7-Methylxanthine (rxn07752; conditional)
H2O + O2 + 7-Methylxanthine <=> H2O2 + 7-Methyluric acid (rxn07769; conditional)
NADH + O2 + H+ + Paraxanthine <=> H2O + NAD + Formaldehyde + 1-Methylxanthine (rxn07749; conditional)
NADH + O2 + H+ + 1-Methylxanthine <=> H2O + NAD + Formaldehyde + XAN (rxn07759; conditional)
NADPH + O2 + H+ + Paraxanthine <=> H2O + NADP + Formaldehyde + 1-Methylxanthine (rxn07750; conditional)
NADPH + O2 + H+ + 1-Methylxanthine <=> H2O + NADP + Formaldehyde + XAN (rxn07760; conditional)
NADH + O2 + H+ + Theobromine <=> H2O + NAD + Formaldehyde + 3-Methylxanthine (rxn07753; conditional)
NADH + O2 + H+ + 3-Methylxanthine <=> H2O + NAD + Formaldehyde + XAN (rxn07757; conditional)
NADPH + O2 + H+ + Theobromine <=> H2O + NADP + Formaldehyde + 3-Methylxanthine (rxn07754; conditional)
NADPH + O2 + H+ + 3-Methylxanthine <=> H2O + NADP + Formaldehyde + XAN (rxn07758; conditional)
NADH + O2 + H+ + Caffeine <=> H2O + NAD + Formaldehyde + Theophylline (rxn07761; conditional)
NADH + O2 + H+ + Theophylline <=> H2O + NAD + Formaldehyde + 3-Methylxanthine (rxn07763; conditional)
NADPH + O2 + H+ + Caffeine <=> H2O + NADP + Formaldehyde + Theophylline (rxn07762; conditional)
NADPH + O2 + H+ + Theophylline <=> H2O + NADP + Formaldehyde + 3-Methylxanthine (rxn07764; conditional)
NADH + O2 + H+ + Theophylline <=> H2O + NAD + Formaldehyde + 1-Methylxanthine (rxn07765; conditional)
NADPH + O2 + H+ + Theophylline <=> H2O + NADP + Formaldehyde + 1-Methylxanthine (rxn07766; conditional)
H2O + O2 + Paraxanthine <=> H2O2 + 1,7-Dimethyluric acid (rxn07767; conditional)
H2O + O2 + Theobromine <=> H2O2 + 3,7-Dimethyluric acid (rxn07768; conditional)
H2O + 7-Methylxanthosine => H+ + 7-Methylxanthine + beta-D-Ribofuranose (rxn15707; gapfilling)